# genetic suppressor element 1
KEGG ortholog K27276
Symbol: GSE1

Functional classification:
  KEGG Orthology (KO) > Brite Hierarchies > Protein families: genetic information processing > Chromosome and associated proteins
  Chromosome and associated proteins > Eukaryotic type > Histone modification proteins > HDAC complexes > BRAF-HDAC complex

Genes in model organisms:
  Homo sapiens (human): GSE1
  Mus musculus (house mouse): Gse1
  Rattus norvegicus (rat): Gse1
  Danio rerio (zebrafish): gse1b

References:
  Ding K et al. GSE1 predicts poor survival outcome in gastric cancer patients by SLC7A5 enhancement of tumor growth and metastasis. J Biol Chem 293:3949-3964 (2018) doi:10.1074/jbc.RA117.001103
